Organism: Gallus gallus

Steps in order:

Step 1. Monoubiquitination of PCNA
Inputs: Ubiquitin + PCNA, Proliferating cell nuclear antigen
Outputs: monoubiquitinated PCNA
Takes place in: nucleoplasm
Catalyst: RAD18 (RCJMB04_24j13), ubiquitin-protein transferase activity (EC 6.3.2.19)
RAD18 catalyzes mono ubiquitination of PCNA by its RING zinc finger domain, a modification central to DNA damage bypass and post replication repair. In contrast to yeast, studies performed in chicken DT40 cells reveal that RAD18 is essential for both post replication repair as well as homologous recombination repair. Because the repair of stalled replication forks is channeled into these two pathways, RAD18 minimizes the toxic effects of non homologous end joining (NHEJ) repair pathways. Thus, vertebrate RAD18 regulates the balance between NHEJ and HR.
Where:
  Ubiquitin = any of ubiquitin (RPS27A), ubiquitin (UBA52), ubiquitin (UBB 1), ubiquitin (UBB 2), ubiquitin (UBB 3), ubiquitin (UBB 4)
  monoubiquitinated PCNA = complex of Ubiquitin, PCNA, Proliferating cell nuclear antigen
References, PMID: 16923963, 12374756, 17242200
Leads to: step 2

Step 2. Monoubiquitunated PCNA mediates recruitment of the translesion polymerase to the DNA damaged site
Inputs: Pol zeta complex + damaged DNA substrate + Pol eta
Outputs: Pol eta -DNA damage complex + Pol zeta-damaged DNA complex
Takes place in: nucleoplasm
Positive regulators: monoubiquitinated PCNA
Proliferating cell nuclear antigen (PCNA) is a DNA polymerase cofactor and regulator of replication linked functions. Upon DNA damage, vertebrate PCNA is modified at the conserved K164 residue by ubiquitin. Ubiquitinated PCNA mediates error prone replication across lesions via recruitment of translesion polymerases. The PCNA (K164R) mutation not only renders cells sensitive to DNA damaging agents but also strongly reduces activation-induced deaminase(AID) dependent single nucleotide substitutions in the immunoglobulin light chain locus. Somatic hypermutation of Ig genes is initiated by transcription coupled cytidine deamination in the Ig loci. Rad6/Rad18 mediated ubiquitination of PCNA, thus, is a major regulatory point controlling the fidelity of DNA lesions for immunoglobulin hypermutation during the mutagenesis phase of secondary Ig diversification. Thus, an unanticipated role for Rad18, the major participant of error-free HR-mediated DNA repair; in regulating error-prone damage bypass has been identified.
Where:
  Pol zeta complex = complex of REV3L (Unknown), MAD2L2
  Pol eta -DNA damage complex = complex of damaged DNA substrate, Pol eta
  Pol zeta-damaged DNA complex = complex of Pol zeta complex, damaged DNA substrate
References, PMID: 16357182, 17105346, 16873544, 12374756, 16931176

Genes (8): MAD2L2, PCNA, RCJMB04_24j13, RPS27A, UBA52, UBB, Unknown, pol eta

Pathway: RAD18 and ubiquitinated PCNA-mediated recruitment of translesion polymerases
Reactome R-GGA-353299; GO: translesion synthesis (GO:0019985)

Parent pathway: DNA damage bypass

Proliferating cell nuclear antigen (PCNA) is a DNA polymerase cofactor and regulator of replication linked functions. Upon DNA damage, vertebrate PCNA is modified at the conserved K164 residue by ubiquitin. Ubiquitinated PCNA mediates error prone replication across lesions via recruitment of translesion polymerases. The PCNA (K164R) mutation not only renders cells sensitive to DNA damaging agents but also strongly reduces activation-induced deaminase(AID) dependent single nucleotide substitutions in the immunoglobulin light chain locus. Somatic hypermutation of Ig genes is initiated by transcription coupled cytidine deamination in the Ig loci. Rad6/Rad18 mediated ubiquitination of PCNA, thus, is a major regulatory point controlling the fidelity of DNA lesions for immunoglobulin hypermutation during the mutagenesis phase of secondary Ig diversification. Thus, an unanticipated role for Rad18, the major participant of error-free HR-mediated DNA repair; in regulating error-prone damage bypass has been identified.